MIBiG BGC0000887: saxitoxin, gonyautoxin 2, gonyautoxin 3, toxin C2 and 5 more

Organism: Dolichospermum circinale AWQC131C (NCBI taxon 398007)
Biosynthetic class: other ('Alkaloid')
Locus: DQ787201.1
Annotation: completeness complete, quality questionable.

Compounds
saxitoxin: C10H17N7O4, 299.1342 Da; SMILES C1CN2C(=N[C@H]([C@H]3[C@]2(C1(O)O)N=C(N3)N)COC(=O)N)N; database ids pubchem:37165, chebi:34970, chembl:CHEMBL501134, chemspider:34106
gonyautoxin 2: C10H17N7O8S, 395.0859 Da; SMILES C1[C@H](C([C@@]23N1C(=N[C@H]([C@@H]2NC(=N3)N)COC(=O)N)N)(O)O)OS(=O)(=O)O; database ids pubchem:11593018, chebi:80769, chemspider:9767779
gonyautoxin 3: database ids chemspider:2342141
toxin C2: C10H17N7O11S2, 475.0427 Da; SMILES C1[C@@H](C([C@@]23N1C(=N[C@H]([C@@H]2NC(=N3)N)COC(=O)NS(=O)(=O)O)N)(O)O)OS(=O)(=O)O; database ids pubchem:104985, chemspider:94734
toxin C3: C10H17N7O12S2, 491.0377 Da; SMILES [H][C@@]12[C@]3(NC(N2)=[NH2+])N(C[C@@H](OS(=O)([O-])=O)C3(O)O)C(N(O)[C@H]1COC(NS(=O)([O-])=O)=O)=[NH2+]
gonyautoxin 5: C10H17N7O7S, 379.0910 Da; SMILES C1CN2C(=N[C@H]([C@H]3[C@]2(C1(O)O)N=C(N3)N)COC(=O)NS(=O)(=O)O)N; database ids pubchem:104996, chemspider:94743
decarbamoylsaxitoxin: C9H16N6O3, 256.1284 Da; SMILES C1CN2C(=N[C@H]([C@H]3[C@]2(C1(O)O)N=C(N3)N)CO)N; database ids pubchem:24941628, chemspider:94709
decarbamoylgonyautoxin 2: C9H17N6O7S+, 353.0874 Da; SMILES [H][C@@]12[C@]3(NC(N2)=[NH2+])N(C[C@@H](OS(=O)([O-])=O)C3(O)O)C(N[C@H]1CO)=[NH2+]
decarbamoylgonyautoxin 3: C9H17N6O7S+, 353.0874 Da; SMILES [H][C@@]12[C@]3(NC(N2)=[NH2+])N(C[C@H](OS(=O)([O-])=O)C3(O)O)C(N[C@H]1CO)=[NH2+]

Genes, in cluster order
sxtB (ABI75122.1; 325 aa, - strand): cytidine deaminase. role: scaffold biosynthesis
sxtA (ABI75123.1; 1234 aa, - strand): polyketide synthase-related protein. role: scaffold biosynthesis; domain order GNAT - PKS_PP - Aminotran_1_2
sxtE (ABI75124.1; 158 aa, - strand): chaperone-like protein
sxtD (ABI75125.1; 252 aa, - strand): sterole desaturase. role: scaffold biosynthesis
sxtP (ABI75126.1; 482 aa, + strand): putative saxitoxin-binding protein
sxtQ (ABI75127.1; 258 aa, + strand): Unknown
sxtR (ABI75128.1; 267 aa, + strand): acyl-CoA N-acyltransferase
ABI75129.1 (295 aa, + strand): transposase
sxtPER (ABI75130.1; 318 aa, - strand): permease. role: transport
orf24 (ABI75131.1; 208 aa, + strand): hypothetical protein
sxtS (ABI75132.1; 241 aa, + strand): phytanoyl-CoA dioxygenase. role: scaffold biosynthesis; domains PhyH
sxtT (ABI75133.1; 339 aa, + strand): phenylpropionate dioxygenase. role: scaffold biosynthesis
sxtU (ABI75134.1; 249 aa, + strand): short-chain alcohol dehydrogenase. role: scaffold biosynthesis; domain order PKS_KR
sxtN (ABI75135.1; 289 aa, + strand): sulfotransferase. role: tailoring
sxtG (ABI75136.1; 377 aa, + strand): amidinotransferase. role: scaffold biosynthesis
sxtH (ABI75137.1; 339 aa, + strand): phenylpropionate dioxygenase. role: scaffold biosynthesis
sxtM (ABI75138.1; 485 aa, + strand): sodium-driven multidrug and toxic compound extrusion protein. role: transport
sxtI (ABI75139.1; 612 aa, + strand): NodU/CmcH-related carbamoyltransferase. role: scaffold biosynthesis; domains Carbam_trans_N
sxtJ (ABI75140.1; 134 aa, + strand): hypothetical protein
sxtK (ABI75141.1; 54 aa, + strand): hypothetical protein
sxtL (ABI75142.1; 426 aa, + strand): GDSL-lipase
sxtO (ABI75143.1; 189 aa, + strand): adenylylsulfate kinase. role: activation / processing
ABI75144.1 (310 aa, - strand): SMF protein

References: PMID 19331657, PMID 24460188